MNXR194498: reaction in the MetaNetX namespace

Reaction: 2 oxidized [2Fe-2S]-[ferredoxin] + formaldehyde + 1-methyl-3-[4-(propan-2-yl)phenyl]urea + H2O = 2 reduced [2Fe-2S]-[ferredoxin] + isoproturon + O2
Not balanced or not checked.
Compounds:
- oxidized [2Fe-2S]-[ferredoxin] (MNXM1089881; rheaG:10000)
- formaldehyde (MNXM1364673; chebi:16842), CH2O, charge 0, SMILES [H]C([H])=O
- 1-methyl-3-[4-(propan-2-yl)phenyl]urea (MNXM156930; chebi:83468), C11H16N2O, charge 0, SMILES CNC(=O)NC1=CC=C(C(C)C)C=C1
- H2O (WATER; mnx:WATER), H2O, charge 0, SMILES [H]O[H]
- reduced [2Fe-2S]-[ferredoxin] (MNXM1089882; rheaG:10001)
- isoproturon (MNXM724853; chebi:6049), C12H18N2O, charge 0, SMILES CC(C)C1=CC=C(NC(=O)N(C)C)C=C1
- O2 (MNXM735438; chebi:15379), O2, charge 0, SMILES O=O

The same reaction in each source database:
- Rhea 65772: isoproturon + 2 reduced [2Fe-2S]-[ferredoxin] + O2 + 2 H(+) = 1-methyl-3-[4-(propan-2-yl)phenyl]urea + formaldehyde + 2 oxidized [2Fe-2S]-[ferredoxin] + H2O
